Regulated entity: LONP1
Type: protein
Organism: Homo sapiens
Identifier: P36776
Protein name: Lon protease homolog, mitochondrial

Curated causal relations that act on it:
1. AKT1 (RAC-alpha serine/threonine-protein kinase) up-regulates the activity of LONP1 by phosphorylation at Ser181 (NESDVVEsLDEIYHT), Ser173 (VFLKRDDsNESDVVE).
  Evidence (PMID 31406245; Homo sapiens, PC-3 cell): In mitochondria, LonP1 is phosphorylated by Akt on Ser173 and Ser181, enhancing its protease activity.